Organism: Homo sapiens

Receptors in cell-cell communication lists:
P2RY11 (P2Y purinoceptor 11): listed by MEBOCOST, MetaLinksDB; metabolite receptor; metabolite activation; PMID 24335194
P2RY2 (P2Y purinoceptor 2): listed by MEBOCOST, MetaLinksDB; metabolite receptor; metabolite activation; metabolite binding; score 987; PMID 24335194
P2RY4 (P2Y purinoceptor 4): listed by MEBOCOST, MetaLinksDB; metabolite receptor; metabolite activation; metabolite binding; score 979; PMID 24335194
P2RY6 (P2Y purinoceptor 6): listed by MEBOCOST, MetaLinksDB; metabolite receptor; metabolite activation; metabolite binding; score 897; PMID 24335194
GPR35 (G protein-coupled receptor 35): listed by MetaLinksDB; metabolite activation; score 800
LPAR6 (Lysophosphatidic acid receptor 6): listed by MetaLinksDB; metabolite activation; score 800
P2RX1 (P2X purinoceptor 1): listed by MetaLinksDB; metabolite activation; score 848
P2RX2 (P2X purinoceptor 2): listed by MetaLinksDB; metabolite activation; score 848
P2RX3 (P2X purinoceptor 3): listed by MetaLinksDB; metabolite activation; score 834
P2RX4 (P2X purinoceptor 4): listed by MetaLinksDB; metabolite activation; score 835
P2RX6 (P2X purinoceptor 6): listed by MetaLinksDB; metabolite activation; score 842
P2RY1 (P2Y purinoceptor 1): listed by MetaLinksDB; metabolite activation; score 933
P2RY10 (Putative P2Y purinoceptor 10): listed by MetaLinksDB; metabolite activation; score 800
P2RY13 (P2Y purinoceptor 13): listed by MetaLinksDB; metabolite activation; score 910
P2RY14 (P2Y purinoceptor 14): listed by MetaLinksDB; metabolite activation; score 912
P2RY8 (S-geranylgeranyl-glutathione receptor P2RY8): listed by MetaLinksDB; metabolite activation; score 800

Ligand: Uridine triphosphate